Pathway: tRNA-queuosine biosynthesis
Organism: Escherichia coli O7:K1 (strain IAI39 / ExPEC)

Class: tRNA modification

Member: S-adenosylmethionine:tRNA ribosyltransferase-isomerase, gene queA (ECIAI39_0276), UniProt B7NJ97, EC 2.4.99.17
  7-aminomethyl-7-carbaguanosine(34) in tRNA + S-adenosyl-L-methionine = epoxyqueuosine(34) in tRNA + adenine + L-methionine + 2 H(+) [RHEA:32155]
  Location: Cytoplasm
  Function: Transfers and isomerizes the ribose moiety from AdoMet to the 7-aminomethyl group of 7-deazaguanine (preQ1-tRNA) to give epoxyqueuosine (oQ-tRNA).
  Evidence for the pathway: by sequence model
Member: NADPH-dependent 7-cyano-7-deazaguanine reductase, gene queF (ECIAI39_3216), UniProt B7NVU2, EC 1.7.1.13
  7-aminomethyl-7-carbaguanine + 2 NADP(+) = 7-cyano-7-carbaguanine + 2 NADPH + 3 H(+) [RHEA:13409]
  Location: Cytoplasm
  Function: Catalyzes the NADPH-dependent reduction of 7-cyano-7-deazaguanine (preQ0) to 7-aminomethyl-7-deazaguanine (preQ1).
  Evidence for the pathway: by sequence model
Member: Queuine tRNA-ribosyltransferase, gene tgt (ECIAI39_0275), UniProt B7NJ96, EC 2.4.2.29
  7-aminomethyl-7-carbaguanine + guanosine(34) in tRNA = 7-aminomethyl-7-carbaguanosine(34) in tRNA + guanine [RHEA:24104]
  Cofactors: Zn(2+)
  Evidence for the pathway: by sequence model
